Type: antibody

Targets:
ETA receptor [EDNRA] (antibody, antagonist; pKd 8.1; human; PMID 30992315)
ETA receptor [EDNRA] (antibody, antagonist; pIC50 7.4; human; PMID 30992315)

Ligand: getagozumab